Urotensin-II-mediated signaling
Homo sapiens pathway, WikiPathways WP5158
Classified as: signaling pathway

Schematic representation of Urotensin-II-mediated signaling pathway

How the pathway is wired (the order is not curated; it follows the arrows of the diagram):
1. UTR (UTS2R) -> TGFB1 (dashed line)
2. UTR (UTS2R) -> ROS (dashed line)
3. UTR (UTS2R) -> PRKACA (dashed line)
4. UTR (UTS2R) -> MAPK8 {P, Y185}:MAPK9 {T183, P} complex (dashed line)
5. UTR (UTS2R) -> MAPK3 {Y204, T202}:MAPK1 {Y187, T185} complex (dashed line)
6. UTR (UTS2R) -> JAK2 {T1007, P}:STAT3 {T705, P} complex (dashed line)
7. UTR (UTS2R) -> MAPK14 {P} (dashed line)
8. TGFB1 -> SMAD3:SMAD2 complex (dashed line)
9. SMAD3:SMAD2 complex drives transcription or translation of (COL1A1, COL3A1, COL2A1) (dashed line)
10. ROS -> MAPK3 {Y204, T202}:MAPK1 {Y187, T185} complex (dashed line)
11. ROS -> AKT1 {P, T308, S473} (dashed line)
12. MAPK3 {Y204, T202}:MAPK1 {Y187, T185} complex -> NFKB1A {P} (dashed line)
13. MAPK3 {Y204, T202}:MAPK1 {Y187, T185} complex drives transcription or translation of TGFB1 (dashed line)
14. NFKB1A {P} -> NFKB1 {P} (dashed line)
15. NFKB1 {P} -> NFKB1 (dashed line)
16. NFKB1 drives transcription or translation of (ABCA1, IL1B) (dashed line)
17. AKT1 {P, T308, S473} drives transcription or translation of (LTB4, ALOX5) (dashed line)
18. PRKACA drives transcription or translation of (COL1A1, COL3A1, COL2A1) (dashed line)
19. MAPK8 {P, Y185}:MAPK9 {T183, P} complex -> Myocardial damage in atherosclerotic rats (dashed line)
20. JAK2 {T1007, P}:STAT3 {T705, P} complex -> STAT3 (dashed line)
21. STAT3 drives transcription or translation of (CYBA, AGTR1, NCF1, NOX4) (dashed line)
22. MAPK14 {P} -> Myocardial damage in atherosclerotic rats (dashed line)
23. UTR (UTS2R) => EGFR {Y1068, P}:PTPN11 complex (dashed line)
24. UTR (UTS2R) => ROS (dashed line)
25. UTR (UTS2R) -> GANQ (dashed line)
26. UTR (UTS2R) -> PI3KCA {P} (dashed line)
27. UTR (UTS2R) -> Ca2+ (dashed line)
28. UTR (UTS2R) => MAPK1 {T185, Y187}:MAPK3 {P, Y204, T202} complex (dashed line)
29. UTR (UTS2R) -> MAPK14 {P, T180, Y182} (dashed line)
30. UTR (UTS2R) drives transcription or translation of HDAC5 {S493, P} (dashed line)
31. EGFR {Y1068, P}:PTPN11 complex => MAPK1 {T185, Y187}:MAPK3 {P, Y204, T202} complex (dashed line)
32. MAPK1 {T185, Y187}:MAPK3 {P, Y204, T202} complex -> CHUK {P, S176}:IKBKB {S180, P} complex (dashed line)
33. MAPK1 {T185, Y187}:MAPK3 {P, Y204, T202} complex drives transcription or translation of (NPPB, NPPA) (dashed line)
34. CHUK {P, S176}:IKBKB {S180, P} complex -> NFKB1A (dashed line)
35. NFKB1A => RELA (dashed line)
36. NFKB1A => NFKB1 (dashed line)
37. RELA -> RELA (dashed line)
38. NFKB1 -> NFKB1 (dashed line)
39. ROS -| PTPN11 (dashed line)
40. GANQ drives transcription or translation of (FN1, COL1A1, COL3A1) (dashed line)
41. PI3KCA {P} -> PIP2 (dashed line)
42. PI3KCA {P} -> PRKACA (dashed line)
43. PI3KCA {P} -> AKT1 {P, S473} (dashed line)
44. PIP2 <-> PIP3 (dashed line)
45. PRKACA drives transcription or translation of (NPPA, SOD2, CAT, HMOX1, BCL2, CASP9, BAX, CASP3) (dashed line)
46. AKT1 {P, S473} -> GSK3B {S9, P}:GSK3A {P, S21} complex (dashed line)
47. GSK3B {S9, P}:GSK3A {P, S21} complex drives transcription or translation of CTNNB1 (dashed line)
48. Ca2+ -> CAMK2A {T286, P} (dashed line)
49. CAMK2A {T286, P} -> PLN {P, T17} (dashed line)
50. PLN {P, T17} drives transcription or translation of ATP2A2 (dashed line)
51. HDAC5 {S493, P} -> HDAC5 (dashed line)
52. PTEN {P} -> PTEN (dashed line)
53. PTEN -> AKT1 {P, S473} (dashed line)
54. CAMKIIA (CAMK2A) {T286} -> CREB {S133} (dashed line)
55. CREB {S133} -> CREB (dashed line)
56. CREB -> CBP (CREBBP):p300 (EP300) complex (dashed line)
57. CBP (CREBBP):p300 (EP300) complex drives transcription or translation of (COL4A1 (COL1A1), FN1) (dashed line)
58. Translocation from cytoplasm (CP) to plasma membrane (PM) -> Activation (dashed line)
59. TRPC4 channel-mediated store-operated Ca2+ entry (SOCE) and sequential activation of CaMKII -> TRPC4
60. TRPC4 -> Ca2+ (dashed line)
61. UTR (UTS2R) -> NCF1:CYBB complex (dashed line)
62. UTR (UTS2R) -> PRKACA {P} (dashed line)
63. UTR (UTS2R) -> MAPK1 {Y187, T185}:MAPK3 {T202, Y204} complex (dashed line)
64. NCF1:CYBB complex -> NCF1 (dashed line)
65. PRKACA {P} -> MAPK1 {Y187, T185}:MAPK3 {T202, Y204} complex (dashed line)
66. MAPK1 {Y187, T185}:MAPK3 {T202, Y204} complex -> NFKB1A {P} (dashed line)
67. NFKB1 drives transcription or translation of CYBB (dashed line)
68. NFKB1 drives transcription or translation of (MMP9, TNF, IL6) (dashed line)
69. UTR (UTS2R) -> RHOA (dashed line)
70. UTR (UTS2R) -> MAPK8 {Y185, P}:MAPK9 {P, T183} complex (dashed line)
71. UTR (UTS2R) -> MAPK1 {Y187, T185}:MAPK3 {Y204, T202} complex (dashed line)
72. UTR (UTS2R) -> MAPK14 {T180, Y182, P} (dashed line)
73. UTR (UTS2R) -> IRF3 (dashed line)
74. RHOA -> NFKB1A {S32, P} (dashed line)
75. NFKB1A {S32, P} -> RELA {S536, P} (dashed line)
76. RELA {S536, P} -> RELA (dashed line)
77. RELA drives transcription or translation of TF (dashed line)
78. RELA drives transcription or translation of (IFN-γ, IL1β, IL-6 (IL6), TNF-alpha) (dashed line)
79. MAPK8 {Y185, P}:MAPK9 {P, T183} complex -> NFKB1A {S32, P} (dashed line)
80. MAPK1 {Y187, T185}:MAPK3 {Y204, T202} complex -> NFKB1A {S32, P} (dashed line)
81. IRF3 -> IRF3 (dashed line)
82. IRF3 -> IFNB (dashed line)
83. IFNB drives transcription or translation of TNF-alpha (dashed line)
84. UTR (UTS2R) -> PLC (dashed line)
85. UTR (UTS2R) drives transcription or translation of (HSPA2, ACTA2, COL4A1 (COL1A1), TGFB1, FN1, A1FM2 (AIFM2), DDIT3, ESPL1) (dashed line)
86. PLC -> IP3 (dashed line)
87. IP3 -> Ca2+ (dashed line)
88. NADPH -> NADPH (dashed line)
89. 2 -> ROS (dashed line)
90. ROS -> PI3KCA {P} (dashed line)
91. ROS -> MAPK8 {Y185, P}:MAPK9 {P, T183} complex (dashed line)
92. ROS -> MAPK1 {Y187, T185}:MAPK3 {T202, Y204} complex (dashed line)
93. PI3KCA {P} -> AKT1 {S473, P} (dashed line)
94. AKT1 {S473, P} drives transcription or translation of CYBB (dashed line)
95. MAPK8 {Y185, P}:MAPK9 {P, T183} complex drives transcription or translation of (CYBA, NCF4, NCF1, NCF2, CYBB, PCNA, MMP9, MMP2, FSCN1) (dashed line)

Also drawn, without a connecting line: NPPA; SOD2; CAT; AGTR1; HMOX1; COL1A1; NOX4; BCL2; COL2A1; LTB4; IL1B; CYBA; CASP9; COL3A1; ALOX5; ABCA1; NCF1; BAX; FN1; CASP3; NPPB; A1FM2 (AIFM2); HSPA2; PCNA; DDIT3; MMP9; ESPL1; MMP2; ACTA2; FSCN1; TNF-alpha; IL1β; ICAM1; NCF4; IFN-γ; TGFB1; VCAM1; COL4A1 (COL1A1); IL6; CCNE1; IL-6 (IL6); TNF; NCF2; CDK1; CYBB; CDK2; Protein {P}

Members (74): CYBA, NCF4, NCF1, NCF2, CYBB, NPPA, SOD2, CAT, HMOX1, BCL2, CASP9, BAX, CASP3, PCNA, CAMK2A, AKT1, HSPA2, MAPK3, MMP9, COL1A1, UTS2R, COL3A1, AGTR1, CREBBP, IL6, ACTA2, PRKACA, CCNE1, ABCA1, CDK1, ALOX5, TNF, TF, ICAM1, EP300, MMP2, UTS2, COL2A1, NOX4, TRPC4, MAPK1, VCAM1, CDK2, TGFB1, FN1, AIFM2, DDIT3, ESPL1, IL1B, JAK2, STAT3, MAPK8, MAPK9, MAPK14, NFKB1, NFKB1A, SMAD3, SMAD2, RELA, IRF3, RHOA, NPPB, EGFR, PTPN11, CHUK, IKBKB, GSK3B, GSK3A, HDAC5, ATP2A2, PLN, PTEN, CTNNB1, FSCN1

Diagram labels: Atherosclerosis and fibrosis; Cardiac hypertrophy; Inhibits dephosphorylation activity of PTPN11; Hypertrophy; Inhibition of PTEN leads to activation of AKT1/GSK3B; Translocation from NU to CP; Translocation from CP to NU; Fibroblasts; Kidney; RAW264.7 macrophages; THP1-Monocytes and macrophages; ERK and IL-1ß pathway activation; Production against ischemic reperfusion injury; Proliferation,neuropathy development, vascular fibrosis and collagen synthesis; Hemodynamic effects; Myocardial fibrosis and hypertrophy; Cancer; Kidney disease; Inflammation; CY to PM; Endoplasmic reticulam stress Epithelial-mesenchymal transition; Promote the release of inflammatory cytokins; Human coronary artery endothelial cells; Primary Kupffer cells; Aristoiochic acid nephropathy; Proliferation Extracellular matric protein accumulation; Liver injury and acute liver failure; Cell invasion and migration; Cell proliferation; Figure legend; GNAQ mediated activation; Downregulated; Upregulated; Ligand; Phosphorylation; Gene regulation; Inhibition; Reactive oxygen species (ROS)
References:
- Trebicka J et al. (2008) Hemodynamic effects of urotensin II and its specific receptor antagonist palosuran in cirrhotic rats. Hepatology. PMID 18318439
- Liang DY et al. (2014) Inhibition of UII/UTR system relieves acute inflammation of liver through preventing activation of NF-κB pathway in ALF mice. PLoS One. PMID 23755157
- Diebold I et al. (2011) NOX4 mediates activation of FoxO3a and matrix metalloproteinase-2 expression by urotensin-II. Mol Biol Cell. PMID 21965295ÂÂ
- Bianca Rd et al. (2012) Endogenous urotensin II selectively modulates erectile function through eNOS. PLoS One. PMID 22319601
- Zhou CH et al. (2012) Urotensin II contributes to the formation of lung adenocarcinoma inflammatory microenvironment through the NF-κB pathway in tumor-bearing nude mice. Oncol Lett. PMID 23226801
- Gong H et al. (2015) Urotensin II Protects Cardiomyocytes from Apoptosis Induced by Oxidative Stress through the CSE/H2S Pathway. Int J Mol Sci. PMID 26047336ÂÂ
- Segain JP et al. (2007) Urotensin II is a new chemotactic factor for UT receptor-expressing monocytes. J Immunol. PMID 17617581